Bcl2a1b: innate immunity interactions
Curated in InnateDB. Organism: Mus musculus.

Cebpd interacts with Bcl2a1b (physical association; Bcl2a1b dna). chromatin immunoprecipitation array, macrophage, bone marrow, PMID 19270711